Text mining of the figure suggests these Homo sapiens genes: FFAR2, FFAR3, FAS

Caption: SCFAs bind with FFAR2, FFAR3 and GPR109A to improve hepatic steatosis, respectively. (a) SCFAs stimulate FFAR2 to activate M2 macrophages, which upregulate TNF-α expression and inhibit liver inflammation. Meanwhile, under the action of SCFAs, FFAR2 can decrease FFA content to improve hepatic steatosis by Gi pathway. (b) SCFAs activate FFAR3 to down-regulate lipid synthesis genes (Fas and PPARα). (c) SCFAs induce T cell differentiation into Treg cells and IL-10-producing T cells via GPR109A signalling, which alleviate liver inflammation. SCFAs, short-chain fatty acids; FFAR2, free fatty acid receptor 2; TNF-α, tumor necrosis factor-α; FFA, Free fat acid; FFAR3, free fatty acid receptor 3; GPR109A, G protein-coupled receptor 109A
Paper: Short-chain fatty acids in nonalcoholic fatty liver disease: New prospects for short-chain fatty acids as therapeutic targets. Xinyu Li, et al. Heliyon. 2024 Mar 15;10(5). PMC10937592, F4
Pathway figure: SCFAs bind with FFAR2, FFAR3 and GPR109A to improve hepatic steatosis, respectively
